MNXR162203: Phospholipase D (16:1(9Z)/20:4(5Z,8Z,11Z,14Z)) (phosphatidylethanolamine)

Reaction: 1-9-hexadecenoyl-2-5,8,11,14-eicosatetraenoyl-sn-glycerol-3-phosphate + ethanolamine = Phosphatidylethanolamine(16:1(9Z)/20:4(5Z,8Z,11Z,14Z)) + H2O
Not balanced or not checked.

The same reaction in each source database:
- BiGG PLDPE_HDE_ARA_c (Phospholipase D (16:1(9Z)/20:4(5Z,8Z,11Z,14Z)) (phosphatidylethanolamine)): Ethanolamine + H+ + 1-9-hexadecenoyl-2-5,8,11,14-eicosatetraenoyl-sn-glycerol-3-phosphate = H2O H2O + Phosphatidylethanolamine(16:1(9Z)/20:4(5Z,8Z,11Z,14Z))
